Reaction pattern (SMIRKS) and its reactant and product patterns
[#8-:13]-[#6:11](=[O:12])-[#6:10]([H])([H])-[c:6]1[c:7][c:8][c:1](-[#9,#17,#35,#53])[c:2]([H])[c:9]1
[#8]([H])-[c:1]1[c:8][c:7][c:6](-[#6:10]([H])([H])-[#6:11](-[#8-:13])=[O:12])[c:9][c:2]1-[#8]([H])

Rule 4-Halophenylacetate derivative + 3-Chlorophenylacetate derivative > 3,4-Dihydroxyphenylacetate derivative: [#8-:13]-[#6:11](=[O:12])-[#6:10]([H])([H])-[c:6]1[c:7][c:8][c:1](-[#9,#17,#35,#53])[c:2]([H])[c:9]1>>[#8]([H])-[c:1]1[c:8][c:7][c:6](-[#6:10]([H])([H])-[#6:11](-[#8-:13])=[O:12])[c:9][c:2]1-[#8]([H])